Caption: Melanin biosynthetic pathway.
Paper: Microbial Tyrosinases: Promising Enzymes for Pharmaceutical, Food Bioprocessing, and Environmental Industry. Kamal Uddin Zaidi, et al. Biochem Res Int. 2014;2014:854687. PMC4033337, F3
Pathway figure: Melanin biosynthetic pathway
